MNXR132391: thermolysin

Reaction: Benzyloxycarbonyl-Gly-Leu-Gly-Phe (MNXM167208) + H2O (WATER) = Leu-Gly-Phe (MNXM168215) + N-benzyloxycarbonylglycine (MNXM4725)
Not balanced or not checked.
EC numbers: 3.4.24.27 (thermolysin)

The same reaction in each source database:
- SABIO-RK 13849: H2O + Benzyloxycarbonyl-Gly-Leu-Gly-Phe = Benzyloxycarbonyl-Gly + Leu-Gly-Phe
